Compound: 9-Methylthiononanaldoxime
KEGG compound C17253
Also called: (E)-9-(Methylthio)nonanaldoxime

## Properties
  Formula: C10H21NOS
  Exact mass: 203.1344
  Mol weight: 203.35

## Reactions
  Hexahomomethionine + 2 [Reduced NADPH---hemoprotein reductase] + 2 Oxygen <=> 9-Methylthiononanaldoxime + 2 [Oxidized NADPH---hemoprotein reductase] + CO2 + 3 H2O (R08675, EC 1.14.14.42)

## Pathways
  2-Oxocarboxylic acid metabolism (map01210)

## Cross-references
  PubChem: 96023660
  ChEBI: 134685 50704
  KNApSAcK: C00007677
  J-GLOBAL: J2.806.250H
